Activated immune cells release pro-inflammatory cytokines such as TNFA and IL-6, which enhance neuronal activity
Inflammatory factors collaboratively link Helicobacter pylori-induced gastritis to gastric cancer. Mingze Zhang, et al. Front Immunol. 2025 Nov 25;16(NA). PMC12687861, F3

(A) Activated immune cells release pro-inflammatory cytokines such as TNF-α and IL-6, which enhance neuronal activity. The activated neurons then secrete neurotransmitters including VIP, SP, CGRP, NE, and ACh, which stimulate tumor cells to produce neurotrophic factors and chemokines. This reciprocal interaction sustains the neuro–inflammation–cancer signaling loop. (B) Relevant neurotransmitters promote an immunosuppressive microenvironment and tumor progression via the STAT3/NF-κB signaling pathway. This process facilitates the development of chronic inflammation and drives the polarization of immune cells from the M1 (anti-tumor) to the M2 (pro-tumor) phenotype, thereby shifting gastric tissue responses from inflammation repair toward gastric carcinogenesis. Meanwhile, tumor cells release neurotrophic factors that induce neural remodeling, further enhancing tumor growth and immune evasion

Possible Homo sapiens genes, matched automatically to the figure's text: STAT3, VIP, NGF, BDNF
